Equation: trithionate + H2O = thiosulfate + sulfate + H(+)
Left side:
- trithionate [trithionate(2−)]: CHEBI:15987; formula O6S3, charge -2; SMILES O=S(=O)([O-])SS(=O)(=O)[O-]
- H2O [water]: CHEBI:15377; formula H2O, charge 0; SMILES O
Right side:
- thiosulfate [trioxidosulfanidosulfate(1−)]: CHEBI:33542; formula HO3S2, charge -1; SMILES O=S(=O)([O-])S
- sulfate: CHEBI:16189; formula O4S, charge -2; SMILES O=S(=O)([O-])[O-]
- H(+) [hydron]: CHEBI:15378; formula H, charge 1; SMILES [H+]
Reaction SMILES (left to right): O=S(=O)([O-])SS(=O)(=O)[O-].[H]O[H]>>[H]SS(=O)(=O)[O-].O=S(=O)([O-])[O-].[H+]
Status: approved, chemically balanced.

Enzyme classification: EC 3.12.1.1, trithionate hydrolase
Gene Ontology function: GO:0047401 trithionate hydrolase activity
Cross-references: MetaCyc 3.12.1.1-RXN; KEGG R01930
Comment: Published in: Lu, W.-P. and Kelly, D.P. Cellular location and partial purification of the 'thiosulphate-oxidizing enzyme' and 'trithionate hydrolase' from Thiobacillus tepidarius. J. Gen. Microbiol. 134 (1988) 877–885. Trudinger, P.A. The metabolism of trithionate by Thiobacillus X. Aust. J. Biol. Sci. 17 (1964) 459–468.
Rhea entry RHEA:21884.
